One subsystem of OptFlux repository model iNF518, a genome-scale metabolic model of Lactococcus lactis: 1 reaction and 1 gene.

- 2_Oxoglutarate + L_Aspartate ⇌ L_Glutamate + Oxaloacetate in the cytoplasm. aspartate transaminase, encoded by llmg_2019.

Subsystem: Alanine and aspartate metabolism